N-acetylneuraminate degradation in Halothermothrix orenii (strain H 168 / OCM 544 / DSM 9562)

Class: Amino-sugar metabolism

Sub-pathway: D-fructose 6-phosphate from N-acetylneuraminate
Step 5 of 5: Glucosamine-6-phosphate deaminase, gene nagB (Hore_22920), UniProt B8D185, EC 3.5.99.6
  alpha-D-glucosamine 6-phosphate + H2O = beta-D-fructose 6-phosphate + NH4(+) [RHEA:12172]
  Function: Catalyzes the reversible isomerization-deamination of glucosamine 6-phosphate (GlcN6P) to form fructose 6-phosphate (Fru6P) and ammonium ion.
  Evidence for the pathway: by sequence model
